Type: protein
Organism: Homo sapiens

Targets:
1. [this protein] up-regulates the activity of DNA polymerase delta (complex) by binding. PMID 12930972
2. [this protein] up-regulates the activity of DNA polymerase epsilon (complex) by binding. PMID 12930972
3. [this protein] up-regulates the activity of RNase H2 complex (complex) by binding. PMID 21245041
4. [this protein] down-regulates the activity of NCR2 by binding. PMID 22021614

Regulator: PCNA
Identifier: P12004
Protein name: DNA sliding clamp PCNA